Target: METTL15
Organism: Homo sapiens
Identifier: A6NJ78
Protein name: 12S rRNA N(4)-cytidine methyltransferase METTL15

Regulation collected from pathway and interaction resources:
1. AR (Androgen receptor) regulates transcription of METTL15 [HTRIdb; PMID 20610535]
2. Binding partners, no direction known: TRIP13 [HuRI, IntAct; PMID 25416956, 32296183]

Intercellular roles and location: intracellular